pdhb, pyruvate dehydrogenase (lipoamide) beta (Danio rerio)
===========================================================

Lipid-related gene in the LIPID MAPS Proteome Database (LMP011756). Gene ID 406428. UniProt Q7T368.

Synonyms: zgc:64062; wu:fc76a05
GO function: pyruvate dehydrogenase (acetyl-transferring) activity (IEA); pyruvate dehydrogenase activity (IMP)
GO process: acetyl-CoA biosynthetic process from pyruvate (IEA); oxidation-reduction process (IMP)
Domains: Pyruvate dehydrogenase E1 component subunit beta; Thiamin diphosphate-binding fold; Transketolase, C-terminal; Transketolase, C-terminal/Pyruvate-ferredoxin oxidoreductase, domain II; Transketolase-like, pyrimidine-binding domain